D3Z4N2
Organism: Mus musculus

Receptors in cell-cell communication lists:
- A0A338P795: listed by OmniPath ligrecextra; stimulation; PMID 16005200, 7592829, 7537271, 32196115, 27033701
- A2APM2: listed by OmniPath ligrecextra; stimulation; PMID 16713569, 12377945, 8560266, 10657301, 21907263, 20146103, 20549562
- Itga5 (Integrin alpha-5): listed by OmniPath ligrecextra; stimulation; PMID 16713569, 7592829, 39721032
- Itga9 (Integrin alpha-9): listed by OmniPath ligrecextra; stimulation; PMID 10593924
- Itgav (Integrin alpha-V): listed by OmniPath ligrecextra; stimulation; PMID 16713569, 7592829, 10835423, 7537271, 27033701
- Itgb1 (Integrin beta-1): listed by OmniPath ligrecextra; stimulation; PMID 16005200, 7592829, 10593924, 8910476, 7537271, 27033701
- Itgb3 (Integrin beta-3): listed by OmniPath ligrecextra; stimulation; PMID 16005200, 7592829, 7537271, 32196115, 27033701
- Q792F9: listed by OmniPath ligrecextra; stimulation; PMID 19417209
- S1pr1 (Sphingosine 1-phosphate receptor 1): listed by OmniPath ligrecextra; PMID 9488656